Chlorophyll a Biosynthesis

ModelSEED biochemistry holds 47 reactions in this class.

Broader classes: Chlorophyll Biosynthesis; Porphyrin Compound Biosynthesis; Cofactor, Prosthetic Group, Electron Carrier, and Vitamin Biosynthesis

Pathways whose reactions all fall in this class (8):
- 3,8-divinyl-chlorophyllide a biosynthesis II (anaerobic) (12 reactions)
- bacteriochlorophyll a biosynthesis (17 reactions)
- chlorophyll a biosynthesis I (3 reactions)
- chlorophyll a biosynthesis II (6 reactions)
- chlorophyll a biosynthesis III (2 reactions)
- chlorophyll cycle (10 reactions)
- superpathway of bacteriochlorophyll a biosynthesis (33 reactions)
- tetrapyrrole biosynthesis II (from glycine) (4 reactions)